MNXR171689: reaction in the MetaNetX namespace

Reaction: H(+) (MNXM1) + phosphocholine (MNXM229) + glycerol (MNXM89612) = glycero-2-phosphocholine (MNXM747810) + H2O (WATER)
Mass and charge balanced.
Compounds:
- H(+) (MNXM1; mnx:PROTON), H, charge 1, SMILES [H+]
- phosphocholine (MNXM229; chebi:295975), C5H13NO4P, charge -1, SMILES C[N+](C)(C)CCOP(=O)([O-])[O-]
- glycerol (MNXM89612; chebi:17754), C3H8O3, charge 0, SMILES OCC(O)CO
- glycero-2-phosphocholine (MNXM747810; chebi:144950), C8H20NO6P, charge 0, SMILES C[N+](C)(C)CCOP(=O)([O-])OC(CO)CO
- H2O (WATER; mnx:WATER), H2O, charge 0, SMILES [H]O[H]

The same reaction in each source database:
- Rhea 61684: glycero-2-phosphocholine + H2O = phosphocholine + glycerol + H(+)
